Reaction: an organic molecule (MNXM159039) + H2O2 (MNXM732620) + chloride (MNXM735978) = an organochlorine compound + 2 H2O (WATER)
Not balanced or not checked.

The same reaction in each source database:
- MetaCyc: an organic molecule + chloride + hydrogen peroxide + H+ => an organochlorine compound + 2 H2O

Names: chloride peroxidase
EC numbers: 1.11.1.10 (chloride peroxidase)
Source identifiers: MetaCyc CHLORIDE-PEROXIDASE-RXN
MetaNetX MNXR115769
